Anaerobic bacterial degradation of protein and lipid macromolecules in subarctic marine sediment
Anaerobic bacterial degradation of protein and lipid macromolecules in subarctic marine sediment. Claus Pelikan, et al. ISME J. 2021 Mar;15(3):833-847. PMC8027456, Fig. 4

Schematic depiction of predicted metabolic properties of Psychrilyobacter atlanticus, Clostridia MAG GPF-1, and Psychromonas MAG GLG-1, which correspond to the 16S rRNA OTUs 5, 1, and sub-OTU 4, respectively (indicated in parenthesis). The models indicate macromolecule degradation processes and enzymes that may explain the observed biogeochemical patterns and the 13C-enrichment of corresponding 16S rRNA OTUs in the DNA-SIP incubations. Enzymes that are indicated in pale color were not found in the respective genome/MAG. SS secretion system, TCA tricarboxylic acid cycle, TAT twin-arginine translocation pathway, SEC Sec secretion system; LIT process has physiological evidence but the involved enzymes are not identified yet.
